Causal activity model. Organism: Mus musculus.

1. activity of Pradc1 [mutant phenotype: PMID 31689374]
   is causally upstream of or within adipose tissue development [mutant phenotype: PMID 31689374]
2. activity of Pradc1 [mutant phenotype: PMID 31689374]
   is causally upstream of or within response to activity [mutant phenotype: PMID 31689374]
3. activity of Pradc1 [mutant phenotype: PMID 31689374]
   is causally upstream of or within response to nutrient levels [mutant phenotype: PMID 31689374]
4. activity of Pradc1 [mutant phenotype: PMID 31689374]
   is causally upstream of or within energy homeostasis [mutant phenotype: PMID 31689374]
5. activity of Pradc1 [mutant phenotype: PMID 31689374]
   is causally upstream of or within metabolic process [mutant phenotype: PMID 31689374]

Gene products: Pradc1

Model: Pradc1 mouse PMID:31689374